EC 1.8.1.B5: protein-disulfide reductase (CoM-dependent) (BRENDA)
Synonyms: MA_1658, methanoredoxin

Yenugudhati, D.; Prakash, D.; Kumar, A.K.; Kumar, R.S.; Yennawar, N.H.; Yennawar, H.P.; Ferry, J.G. Structural and biochemical characterizations of methanoredoxin from Methanosarcina acetivorans, a glutaredoxin-like enzyme with coenzyme M-dependent protein disulfide reductase activity (2016), Biochemistry, 55, 313-321.
Organisms: Methanosarcina acetivorans, Methanosarcina acetivorans DSM 2834
Protein: MA_1658 (Q8TQ93) [Methanosarcina acetivorans, Methanosarcina acetivorans DSM 2834]
Substrates and products: insulin disulfide + reduced coenzyme M -> insulin dithiol + oxidized coenzyme M [Methanosarcina acetivorans, Methanosarcina acetivorans DSM 2834]; insulin disulfide + reduced glutathione -> insulin dithiol + oxidized glutathione [Methanosarcina acetivorans, Methanosarcina acetivorans DSM 2834]; no betahydroxyethyl disulfide reductase activity, no dehydroascorbate reductase activity [Methanosarcina acetivorans, Methanosarcina acetivorans DSM 2834]
Cofactors: coenzyme M (coenzyme M-SH and glutathione bind to the active site) [Methanosarcina acetivorans]; glutathione (coenzyme M-SH and glutathione bind to the active site) [Methanosarcina acetivorans]
Metals and ions: Cd2+ (a cadmium ion is found within the active site of each monomer, crystallization data) [Methanosarcina acetivorans]
KM: 2.2 mM for reduced coenzyme M (pH 6.8, temperature not specified in the publication) [Methanosarcina acetivorans]; 8.9 mM for reduced glutathione (pH 6.8, temperature not specified in the publication) [Methanosarcina acetivorans]
Subunits: monomer (1 * 11500, SDS-PAGE) [Methanosarcina acetivorans]
Molecular weight: 11500 Da (1 * 11500, SDS-PAGE) [Methanosarcina acetivorans]; 12000 Da (gel filtration) [Methanosarcina acetivorans]
Crystal structure: structure exhibits a classic thioredoxin-glutaredoxin fold comprising three alpha-helices surrounding four antiparallel beta-sheets. A pocket on the surface contains a CVWC motif, identifying the active site with architecture similar to glutaredoxins. Active site modeling of coenzyme M shows the sulfate moiety hydrogen-bonded to the backbone amide and carbonyl oxygen of residue Phe 76 [Methanosarcina acetivorans]
Names used: MA_1658 [Methanosarcina acetivorans]; methanoredoxin [Methanosarcina acetivorans]